Pathway: L-tryptophan biosynthesis
Organism: Brevibacillus brevis (strain 47 / JCM 6285 / NBRC 100599)

Class: Amino-acid biosynthesis

Sub-pathway: L-tryptophan from chorismate
Step 2 of 5: Anthranilate phosphoribosyltransferase, gene trpD (BBR47_24740), UniProt C0ZCE2, EC 2.4.2.18
  N-(5-phospho-beta-D-ribosyl)anthranilate + diphosphate = 5-phospho-alpha-D-ribose 1-diphosphate + anthranilate [RHEA:11768]
  Cofactors: Mg(2+)
  Evidence for the pathway: by sequence model
Step 3 of 5: N-(5'-phosphoribosyl)anthranilate isomerase, gene trpF (BBR47_24760), UniProt C0ZCE4, EC 5.3.1.24
  N-(5-phospho-beta-D-ribosyl)anthranilate = 1-(2-carboxyphenylamino)-1-deoxy-D-ribulose 5-phosphate [RHEA:21540]
  Evidence for the pathway: by sequence model
